Pathway: lipopolysaccharide biosynthesis
Organism: Polaromonas sp. (strain JS666 / ATCC BAA-500)

Class: Bacterial outer membrane biogenesis

Member: 2-dehydro-3-deoxyphosphooctonate aldolase, gene kdsA (Bpro_3182), UniProt Q128E6, EC 2.5.1.55
  D-arabinose 5-phosphate + phosphoenolpyruvate + H2O = 3-deoxy-alpha-D-manno-2-octulosonate-8-phosphate + phosphate [RHEA:14053]
  Location: Cytoplasm
  Evidence for the pathway: by sequence model
Member: 3-deoxy-manno-octulosonate cytidylyltransferase, gene kdsB (Bpro_2951), UniProt Q129C7, EC 2.7.7.38
  3-deoxy-alpha-D-manno-oct-2-ulosonate + CTP = CMP-3-deoxy-beta-D-manno-octulosonate + diphosphate [RHEA:23448]
  Location: Cytoplasm
  Evidence for the pathway: by sequence model
